Pathway figure: Basic intracellular molecular pathways regulating MN survival during development
Paper: Motor Neuron Trophic Factors: Therapeutic Use in ALS?. Thomas W. Gould, et al. Brain Res Rev. ;67(1-2):1-39. PMC3109102, F1
Text mining of the figure suggests these Homo sapiens genes: CASP8, PTEN, MTOR, MDM2, CASP9, APAF1, CASP3

Caption: Basic intracellular molecular pathways regulating MN survival during development. Cells die through apoptosis (Type I), autophagic cell death (Type II) or necrosis (not pictured). Two different pathways mediate apoptosis, called the intrinsic and extrinsic pathways. The intrinsic pathway involves activation of the pro-apoptotic multi-BH-domain proteins (MDP) Bak and Bax and inhibition of the anti-apoptotic MDPs Bcl-2 and Bcl-XL by the pro-apoptotic BH3-domain-only proteins (BOPs). Bak/Bax activation promote mitochondrial permeability transition (mPT), loss of mitochondrial membrane potential (ψm), release of mitochondrial cytochrome c (cyt c) and activation of caspases (casp3, casp9), which dismantle the cell (lightening strike). Bak/Bax activation also depletes (ψm) by causing the transfer of Ca++ from the endoplasmic reticulum (ER) to the mitochondrion (M). The extrinsic apoptotic pathway directly activates caspases (red arrow) or activates the intrinsic death pathway through the BOP Bid (purple arrow). Autophagic death (lightening strike) occurs independently of apoptosis and is characterized by the presence of abundant autophagic vacuoles (AV) and the activation of autophagic genes (ATGs) such as Beclin 1 (atg6). Cell death is regulated by extracellular anti-apoptotic and pro-apoptotic stimuli that operate through neurotrophic factor receptors (NTFRs) or death receptors (DRs). Activated DRs activate the extrinsic death pathway by assembling a death-inducing signaling complex (DISC). Activated NTFRs antagonize apoptotic, autophagic and necrotic death by activating cytosolic kinases such as phosphoinositide-3 kinase, Akt and B-Raf, inhibiting pro-apoptotic BOP activity, activating anti-apoptotic and inhibiting pro-apoptotic gene expression in the nucleus (N). Blue lines indicate anti-apoptotic function and black lines depict pro-apoptotic function; arrows indicate activation and flat lines indicate inhibition. For details see text.
